Rel: innate immunity interactions
Curated in InnateDB. Organism: Mus musculus.

- CSF3 interacts with Rel (physical association; CSF3 dna). electrophoretic mobility supershift assay, T cell, spleen, PMID 11418664
- Complex of 3 interactors (physical association). anti bait coimmunoprecipitation, macrophage, ascites, PMID 16707500
- Complex of 4 interactors (physical association; Il23a dna). electrophoretic mobility supershift assay, macrophage, ascites, PMID 19592489
- Il12a interacts with Rel (physical association; Il12a dna). affinity chromatography technology, macrophage, ascites, PMID 15871905; chromatin immunoprecipitation assays, macrophage, ascites, PMID 15871905; electrophoretic mobility supershift assay, dendritic cell, spleen, PMID 11602633; chromatin immunoprecipitation assay, macrophage, bone marrow, PMID 25565375
- Il12a physically interacts with Rel (physical interaction; Il12a dna). chromatin immunoprecipitation assays, macrophage, bone marrow, PMID 17982049
- Il2 physically interacts with Rel (physical interaction; Il2 dna). chromatin immunoprecipitation assays, monocyte, splenocyte, PMID 17182554
- Il6 interacts with Rel (physical association; Il6 dna). chromatin immunoprecipitation assays, macrophage, bone marrow, PMID 19270711
- Il6 interacts with Rel (physical association; Il6 dna). unspecified method, PMID 11564778; electrophoretic mobility supershift assay, B cell, B-lymphoma cell line, PMID 19782405
- Il6 physically interacts with Rel (physical interaction; Il6 dna). chromatin immunoprecipitation assays, macrophage, bone marrow, PMID 17182554
- Irf4 interacts with Rel (transcriptional regulation). electrophoretic mobility supershift assay, T cell, spleen, PMID 10770796
- NFKBIE physically interacts with Rel (physical interaction; NFKBIE dna). coimmunoprecipitation, pre-B cell, pre-B-lymphocyte, PMID 9135156
- Ncoa7 interacts with Rel (physical association; Ncoa7 dna). chromatin immunoprecipitation assays, macrophage, bone marrow, PMID 19270711
- Nfkbia physically interacts with Rel (physical interaction). coimmunoprecipitation, B cell, B-lymphoma cell line, PMID 15671248; coimmunoprecipitation, T cell, spleen, PMID 16226509
- Pax5 interacts with Rel (transcriptional regulation; Pax5 dna). chromatin immunoprecipitation assays, B cell, B-lymphoma cell line, PMID 19345119
- Rel interacts with Bcl2 (physical association; Bcl2 dna). chromatin immunoprecipitation assays, B cell, spleen, PMID 16982684
- Rel interacts with Birc3 (physical association). anti bait coimmunoprecipitation, macrophage, bone marrow, PMID 25565375
- Rel interacts with Ccl5 (physical association; Ccl5 dna). electrophoretic mobility supershift assay, macrophage, ascites, PMID 16707500
- Rel interacts with Cebpd (physical association). chromatin immunoprecipitation assays, macrophage, bone marrow, PMID 19270711; unspecified method, PMID 17965828
- Rel interacts with Csnk1g1 (physical association; Csnk1g1 dna). electrophoretic mobility supershift assay, naive B cell, spleen, PMID 20676093
- Rel interacts with Ifnb1 (transcriptional regulation; Ifnb1 dna). chromatin immunoprecipitation assay, macrophage, bone marrow-derived macrophage, PMID 24656046
- Rel interacts with Il12b (physical association). chromatin immunoprecipitation assays, macrophage, PMID 19299558; electrophoretic mobility supershift assay, peritoneal macrophage, PMID 12077291; chromatin immunoprecipitation assays, macrophage, bone marrow, PMID 15858576; chromatin immunoprecipitation assays, dendritic cell, bone marrow, PMID 15251981; unspecified method, PMID 9234715; chromatin immunoprecipitation assay, macrophage, bone marrow, PMID 25565375
- Rel interacts with Il12b (physical association; Il12b dna). chromatin immunoprecipitation assays, macrophage, PMID 19299558; electrophoretic mobility supershift assay, peritoneal macrophage, PMID 12077291; chromatin immunoprecipitation assays, macrophage, bone marrow, PMID 15858576; chromatin immunoprecipitation assays, dendritic cell, bone marrow, PMID 15251981; unspecified method, PMID 9234715; chromatin immunoprecipitation assay, macrophage, bone marrow, PMID 25565375
- Rel interacts with Il27 (physical association; Il27 dna). unspecified method, PMID 17227910; electrophoretic mobility supershift assay, macrophage, ascites, PMID 17227910
- Rel interacts with Lztfl1 (physical association; Lztfl1 dna). chromatin immunoprecipitation assays, macrophage, bone marrow, PMID 19270711
- Rel interacts with Mir29a (physical association; Mir29a dna). chromatin immunoprecipitation assay, T cell, PMID 21785411
- Rel interacts with Mir29b-1 (physical association; Mir29b-1 dna). chromatin immunoprecipitation assay, T cell, PMID 21785411
- Rel interacts with Nfkb1 (physical association). chromatin immunoprecipitation assays, macrophage, bone marrow, PMID 19270711
- Rel interacts with Nfkb2 (physical association; Nfkb2 dna). chromatin immunoprecipitation assays, macrophage, bone marrow, PMID 19270711
- Rel interacts with Nos2 (physical association; Nos2 dna). chromatin immunoprecipitation assays, macrophage, bone marrow, PMID 15858576
- Rel interacts with Tcf4 (physical association; Tcf4 dna). chromatin immunoprecipitation assays, macrophage, bone marrow, PMID 19270711
- Rel interacts with Tnf (physical association; Tnf rna). unspecified method, PMID 9802878; chromatin immunoprecipitation assay, dendritic cell, bone marrow, PMID 23075496
- Rel physically interacts with Ccl5 (physical interaction; Ccl5 dna). electrophoretic mobility supershift assay, macrophage, ascites, PMID 17705131
- Rel physically interacts with Il12b (physical interaction; Il12b dna). chromatin immunoprecipitation assays, macrophage, bone marrow, PMID 17982049
- Rel physically interacts with Il23a (physical interaction; Il23a dna). chromatin immunoprecipitation assays, dendritic cell, bone marrow, PMID 17182554; electrophoretic mobility supershift assay, macrophage, ascites, PMID 17182554; chromatin immunoprecipitation assays, dendritic cell, bone marrow, PMID 17982049
- Rel physically interacts with Il9 (physical interaction; Il9 dna). electrophoretic mobility supershift assay, mast cell, bone marrow, PMID 11254693
- Rel physically interacts with Nfkbib (physical interaction). coimmunoprecipitation, pre-B cell, pre-B-lymphocyte, PMID 9135156; coimmunoprecipitation, T cell, spleen, PMID 16226509
- Rel physically interacts with Nfkbie (physical interaction). coimmunoprecipitation, B cell, B-lymphoma cell line, PMID 9135156
- Rel physically interacts with Rag1 (physical interaction; Rag1 dna). chromatin immunoprecipitation assays, immature B cell, bone marrow, PMID 15845455
- Rel physically interacts with Rag2 (physical interaction; Rag2 dna). chromatin immunoprecipitation assays, immature B cell, bone marrow, PMID 15845455
- Rel physically interacts with Rel (physical interaction). electrophoretic mobility supershift assay, PMID 8241021
- Relb physically interacts with Rel (physical interaction). coimmunoprecipitation, T cell, T-cell lymphoma cell, PMID 12657634
- Ube2i physically interacts with Rel (physical interaction). two hybrid, PMID 9223278
- Zhx2 interacts with Rel (physical association; Zhx2 dna). chromatin immunoprecipitation assays, macrophage, bone marrow, PMID 19270711